Candidate Homo sapiens genes, from OCR of the figure and alias matching: MTAP, NNAT, NADK

Caption: Reannotation processes. (a) Full network map of iMO1056. Metabolic processes are grouped together, and an effort was made to link pathways to their major carbon donors and sinks in central metabolism, although many metabolites occupy two or more locations on the map. All internal boxes are meant to highlight metabolic processes rather than to denote cellular localizations. The double line surrounding the map represents the cell barrier. (b, c, and d) Several types of reannotation that went into iMO1056. Large gray arrows denote the reannotation process: initial annotation statuses are shown before the arrows, and reannotated gene functions are shown after the arrows. The location of each newly annotated gene is highlighted on the map. (b) PA3004 was functionally identified by literature mining. (c) A gap in the KDO synthesis pathway was identified, and PA4457 was found by a BLAST search to fulfill the missing function. (d) NAD initially could not be synthesized anaerobically in iMO1056, since O2 was required for NAD synthesis. However, literature mining revealed a putative alternate stoichiometry for the l-aspartate oxidase reaction (ASPO8) that does not require oxygen.
Paper: Genome-Scale Metabolic Network Analysis of the Opportunistic Pathogen Pseudomonas aeruginosa PAO1  . Matthew A. Oberhardt, et al. J Bacteriol. 2008 Apr;190(8):2790-2803. PMC2293256, F4
Pathway figure: Reannotation processes
